A KEGG ortholog group

## Pathways
Homologous recombination (map03440)

## Functional classification
KEGG Orthology (KO) > Brite Hierarchies > Protein families: genetic information processing > DNA repair and recombination proteins
DNA repair and recombination proteins > Prokaryotic type > DSBR (double strand breaks repair) > HR (homologous recombination) > RecFOR pathway proteins
DNA repair and recombination proteins > Prokaryotic type > DSBR (double strand breaks repair) > NHEJ (non-homologous end-joining) > SHDIR (short-homology-dependent illegitimate recombination) > RecET pathway

The ortholog described above: recombination protein RecR
KEGG ortholog K06187
Symbol: recR

## Genes in model organisms
Escherichia coli K-12 MG1655: recR
Bacillus subtilis subsp. subtilis 168: recR
Mycobacterium tuberculosis H37Rv: recR
Pseudomonas aeruginosa PAO1: recR
Synechocystis sp. PCC 6803: recR

## Cross-references
COG: COG0353

## References
Bentchikou E et al. A major role of the RecFOR pathway in DNA double-strand-break repair through ESDSA in Deinococcus radiodurans. PLoS Genet 6:e1000774 (2010) doi:10.1371/journal.pgen.1000774
